Pathway figure: Supposed mechanism
Paper: Downregulation of GRK5 hampers the migration of breast cancer cells. Ann-Katrin Sommer, et al. Sci Rep. 2019;9:15548. PMC6820534, F6
Possible Homo sapiens genes, matched automatically to the figure's text: GRPR, GRK5, CDC42, FLNA, FLNB, PLAU, CD47

Caption: Supposed mechanism. GRK5 phosphorylates the GRPR upon bombesin binding. This leads to the activation of GRPR down-stream signalling and subsequently to the transcription of proteins like FLNA, PLAU and CD47. The final consequence is the maintenance of cell polarity and tension enabling cell migration which could be therapeutically exploited by inhibiting this pathway with sunitinib treatment.
